Relations of Homo sapiens CD38 in Recon X, through Pathway Commons
The pairs below are inferred automatically from reactions and complexes. Any citations are for those, not for the pair itself.

CD38 catalyses a step that follows the step catalysed by SLC5A1 [PMID 2490366, 8063771, 8394137, 11024018, 11034615, 12748858].
CD38 catalyses a step that precedes the step catalysed by NUDT5 [PMID 8253715, 8394137, 10567213, 10722730, 12717453, 27257257].
CD38 controls consumption of NAD(1-) [PMID 8253715, 8394137, 8527488, 10331643, 11866528, 16690024 and 1 more]; NADP(3-) [PMID 8394137]; water [PMID 8253715, 8394137, 8527488, 10331643, 11866528, 16690024 and 1 more].
CD38 controls production of ADP-D-ribose 2'-phosphate(4-) [PMID 8394137]; ADP-D-ribose(2-) [PMID 8253715, 8394137, 8527488, 10331643, 11866528, 16690024 and 1 more]; nicotinamide [PMID 8253715, 8394137, 8527488, 10331643, 11866528, 16690024 and 1 more].
CD38 controls transport of the chemical ADP-D-ribose(2-) [PMID 8394137].